Curated chemical-gene interactions, Comparative Toxicogenomics Database
Organism: Lucilia cuprina

The compound results in decreased activity of protein:
- DHFR (PMID 24417268)

Effects on cell and tissue processes:
- the compound results in decreased larval development (PMID 24417268)

Compound: Aminopterin (MeSH D000630)
